# PadR regulon

Organism: Lactobacillus plantarum WCFS1
Source: RegPrecise 3
Regulator type: Transcription factor
Regulation mode: repressor
Size: 2 genes in 2 operons
Method: comparative genomics reconstruction; positions are relative to the first gene's start codon

Regulated operons:
Operon padC
  Site: AAACATGTAATAAATTACATGATT at -59 (score 7.5)
  padC (lp_3665): Phenolic acid decarboxylase (EC 4.1.1.-)
Operon padR
  Site: AATCATGTAATTTATTACATGTTT at -80 (score 6.9)
  padR (lp_3664): Phenolic acid stress response transcriptional regulator PadR, PadR family

Biological process: Phenolic acid stress response
Effector: p-Coumaric acid; Ferulic acid
Regulator family: PadR
Regulator locus tag: lp_3079
Regulog: PadR - Lactobacillaceae
